Target: SGK3
Organism: Homo sapiens
Identifier: Q96BR1
Protein name: Serine/threonine-protein kinase Sgk3

Regulation collected from pathway and interaction resources:
PDPK1 (3-phosphoinositide-dependent protein kinase 1) activates SGK3 [ELM, HPRD, LMPID, PhosphoPoint, PhosphoSite, REACH, RLIMS-P, SIGNOR, Sparser, dbPTM, iPTMnet, phosphoELM; PMID 16790420, 10548550, 14604990, 31821448, 34181950, 19573809, 25177796, 27481935, 15209375]
PDK1 ([Pyruvate dehydrogenase (acetyl-transferring)] kinase isozyme 1, mitochondrial) activates SGK3 [HPRD, PhosphoSite, SPIKE, Wang, phosphoELM; PMID 10548550, 16888620]
ESR1 (Estrogen receptor) induces transcription of SGK3 [ENCODE-proximal, ExTRI, HTRIdb, NTNU.Curated, PAZAR, DoRothEA confidence D; PMID 21084382, 18414489]
AR (Androgen receptor) regulates transcription of SGK3 [HTRIdb; PMID 20610535]
FOXP3 (Forkhead box protein P3) regulates transcription of SGK3 [HTRIdb; PMID 20554955]
hsa-miR-21 targets the mRNA of SGK3 [miRecords; PMID 17991735]
hsa-miR-590-3p targets the mRNA of SGK3 [miRTarBase; PMID 32644852]
Phosphorylation at Thr320 by PDPK1 [HPRD, KEA, PhosphoSite, REACH, RLIMS-P, SIGNOR, Sparser, dbPTM, phosphoELM; PMID 10548550, 16790420, 19573809, 25177796, 27481935]; PDK1 [HPRD, KEA, PhosphoSite, phosphoELM; PMID 10548550]
Phosphorylation at Ser454 by PDPK1 [KEA; PMID 10548550, 14604990]
Phosphorylation at Ser486 by PDPK1 [HPRD, KEA, SIGNOR; PMID 10548550, 14604990]; PDK1 [HPRD, PhosphoSite, phosphoELM]

Intercellular roles and location: intracellular, receptor